EC 3.5.4.5: cytidine deaminase (BRENDA) (part 3 of 4)
Reaction: 2'-deoxycytidine + H2O = 2'-deoxyuridine + NH3

Cambi, A.; Vincenzetti, S.; De Sanctis, G.; Neuhard, J.; Natalini, P.; Vita, A. Cytidine deaminase from two extremophilic bacteria: cloning, expression and comparison of their structural stability (2001), Protein Eng., 14, 807-813.
Organisms: Bacillus subtilis, Sporosarcina psychrophila, [Bacillus] caldolyticus
Protein: cdd (Q9S3M0) [Sporosarcina psychrophila]; CWI35_15950 (Q9R2S1) [[Bacillus] caldolyticus]
Substrates and products: deoxycytidine + H2O -> deoxyuridine + NH3 [Bacillus subtilis, [Bacillus] caldolyticus, Sporosarcina psychrophila]
Subunits: tetramer (4 * 15000, SDS-PAGE) [[Bacillus] caldolyticus, Sporosarcina psychrophila]; tetramer (4 * 14237, calculation from nucleotide sequence) [[Bacillus] caldolyticus]; tetramer (4 * 14600, calculation from nucleotide sequence) [Sporosarcina psychrophila]
Molecular weight: 14237 Da (4 * 14237, calculation from nucleotide sequence) [[Bacillus] caldolyticus]; 14600 Da (4 * 14600, calculation from nucleotide sequence) [Sporosarcina psychrophila]; 15000 Da (4 * 15000, SDS-PAGE) [[Bacillus] caldolyticus, Sporosarcina psychrophila]
Temperature optimum: 33 °C [Sporosarcina psychrophila]; 37 °C [Bacillus subtilis]; 56-62 °C [[Bacillus] caldolyticus]
Temperature range: 6-70 °C (6°C: 45% of maximal activity, 70°C: 35% of maximal activity) [Sporosarcina psychrophila]; 12-66 °C (12°C: about 55% of maximal activity, 66°C: about 65% of maximal activity) [Bacillus subtilis]; 34-74 °C (34°C: 45% of maximal activity, 74°C: 70% of maximal activity) [[Bacillus] caldolyticus]
pI: 4.2 (chromatofocusing) [Bacillus subtilis, Sporosarcina psychrophila]; 4.9 (chromatofocusing) [[Bacillus] caldolyticus]
Thermal stability: 65 °C (stable up to) [[Bacillus] caldolyticus]; 72 °C (30 min, irreversible denaturation) [Bacillus subtilis, Sporosarcina psychrophila]
Stability: irreversible denaturation after 30 min at 72°C [Bacillus subtilis]; irreversible denaturation at 72°C after 30 min [Sporosarcina psychrophila]
Cloning: expression in Escherichia coli [[Bacillus] caldolyticus, Sporosarcina psychrophila]
Renaturation: after partial denaturation at 72°C for 30 min and following renaturation on ice, the enzyme retains its enzymatic activity [[Bacillus] caldolyticus]
Names used: CDABcald [[Bacillus] caldolyticus]; CDABpsy [Sporosarcina psychrophila]; CDABsub [Bacillus subtilis]

Vincenzetti, S.; de Sanctis, G.; Costanzi, S.; Cristalli, G.; Mariani, P.; Mei, G.; Neuhard, J.; Natalini, P.; Polzonetti, V.; Vita, A. Functional properties of subunit interactions in human cytidine deaminase (2003), Protein Eng., 16, 1055-1061.
Organisms: Homo sapiens
Inhibitors (-): 5-fluorozebularine; SDS (wild-type tetramer dissociates into enzymatically inactive monomers, without intermediate forms via a non-cooperative transition. Extensive dialysis or dilution of the inativated monomers restores completely the activity. 5-Fluorozebularine disfavours dissociation of the tetramer into subunits in the wild-type enzyme, but not in the mutant enzyme F137W/W113F)
Variants: F137W/W113F (5-fluorozebularine does not protect mutant enzyme from dissociation by SDS as it does protect the wild-type enzyme)
Subunits: wild-type tetramer dissociates into enzymatically inactive monomers, without intermediate forms via a non-cooperative transition. Extensive dialysis or dilution of the inativated mponomers restores completely the activity
Names used: CDA

Teh, A.H.; Kimura, M.; Yamamoto, M.; Tanaka, N.; Yamaguchi, I.; Kumasaka, T. The 1.48 A resolution crystal structure of the homotetrameric cytidine deaminase from mouse (2006), Biochemistry, 45, 7825-7833.
Organisms: Mus musculus
Protein: Cda (P56389)
Natural substrates and products: 2'-deoxycytidine + H2O -> 2'-deoxyuridine + NH3; cytidine + H2O -> uridine + NH3
Substrates and products: cytidine + H2O -> uridine + NH3 (cytidine is distinguished from uridine by its 4-NH2 group that acts as a hydrogen bond donor, the charge-neutralizing Arg68 of CDA exhibits two alternate conformations I and II, binding structure, overview); active site and substrate binding structure, overview
Metals and ions: Zn2+ (dependent on); Zn2+ (catalytic ion, coordinated by C65, C99, and C102)
Inhibitors (-): 3-deazauridine; tetrahydrouridine
Subunits: tetramer (homotetramer)
Crystal structure: in complex with tetrahydrouridine, 3-deazauridine, or cytidine. Two alternate conformations of R68 influence zinc-product interaction; purified recombinant CDA complexed with either tetrahydrouridine, 3-deazauridine, or cytidine, hanging drop vapor diffusion technique, 25°C, protein solution, containing 10-15 mg/ml protein in 20 mM Tris-HCl, pH 7.5, 1 mM DTT, and 5 mM ligand, is mixed with crystallization solution containing 2.0 M ammonium sulfate and 0.1 M Tris-HCl, pH 8.5, crystals appear after a few hours or several days, respectively, X-ray diffraction structure determination and analysis at 1.48-2.36 A resolutions, molecular replacement
Cloning: enzyme expression in Escherichia coli strain BL21
Purification: recombinant enzyme from Escherichia coli strain BL21 by two steps of anion exchange chromatography, and gel filtration
Names used: CDA

Elshafei, A.M.; Ali, N.H.; Mohamed, L.A. Cytidine deaminase activity in Penicillium politans NRC-510 (2005), J. Basic Microbiol., 45, 335-343.
Organisms: Penicillium palitans, Penicillium palitans NRC 510
Protein: grown on nitrate [Penicillium palitans, Penicillium palitans NRC 510]
Metals and ions: Co2+ [Penicillium palitans]; Mg2+ (activation) [Penicillium palitans]; Mn2+ [Penicillium palitans]
Inhibitors (-): CuSO4 (complete inhibition) [Penicillium palitans]; EDTA [Penicillium palitans]; HgCl2 (complete inhibition) [Penicillium palitans]
pH optimum: 6.5 [Penicillium palitans]
Temperature optimum: 80 °C [Penicillium palitans]
Thermal stability: 80 °C (stable for at least 60 min) [Penicillium palitans]; 90 °C (5 min, 33% loss of activity) [Penicillium palitans]

Matsubara, T.; Ishikura, M.; Aida, M. A quantum chemical study of the catalysis for cytidine deaminase: contribution of the extra water molecule (2006), J. Chem. Inf. Model., 46, 1276-1285.
Organisms: Escherichia coli
Protein: cdd (P0ABF6)
Reaction and mechanism: cytidine + H2O = uridine + NH3 (quantum chemical study on mechanism, the extra water molecule from solvent may support catalysis. Proposal of catalytic cycle)

Chung, S.J.; Fromme, J.C.; Verdine, G.L. Structure of human cytidine deaminase bound to a potent inhibitor (2005), J. Med. Chem., 48, 658-660.
Organisms: Homo sapiens
Inhibitors (-): diazepinone riboside (inhibitor is able to establish a canonical pi/pi interaction with key active site residue F137)
Ki: 0.000025 mM for diazepinone riboside
Crystal structure: in complex with inhibitor diazepinone riboside. Inhibitor is able to establish a canonical pi/pi interaction with key active site residue F137

Costanzi, S.; Vincenzetti, S.; Cristalli, G.; Vita, A. Human cytidine deaminase: A three-dimensional homology model of a tetrameric metallo-enzyme inferred from the crystal structure of a distantly related dimeric homologue (2006), J. Mol. Graph. Model., 25, 10-16.
Organisms: Homo sapiens
Crystal structure: comparison of theoretically predicited model and experimentally elucidated structure

Vincenzetti, S.; Mariani, P.L.; Cammertoni, N.; Polzonetti, V.; Natalini, P.; Quadrini, B.; Volpini, R.; Vita, A. Isoenzymatic forms of human cytidine deaminase (2004), Protein Eng. Des. Sel., 17, 871-877.
Organisms: Homo sapiens
Substrates and products: 2'-deoxycytidine + H2O -> 2'-deoxyuridine + NH3; 5-azacytidine + H2O -> 5-azauridine + NH3; 5-iododeoxycytidine + H2O -> 5-iododeoxyuridine + NH3; cytidine + H2O -> uridine + NH3; cytosine arabinoside + H2O -> uridine arabinoside + NH3
Inhibitors (-): (cytidyl)acryloylaminohexanoic acid (i.e. CV6); 3,4,5,6-Tetrahydrouridine; 5,6-Dihydrouridine; 5-fluorozebularine; cytidine monophosphate; uridine
Ki: 0.00006 mM for 5-fluorozebularine (tetramer of recombinant subunit CDA1, 37°C); 0.0003 mM for 5-fluorozebularine (tetramer of recombinant subunit CDA2, 37°C); 0.007 mM for 3,4,5,6-Tetrahydrouridine (tetramer of recombinant subunit CDA1, 37°C); 0.007 mM for 3,4,5,6-Tetrahydrouridine (tetramer of recombinant subunit CDA2, 37°C); 0.015 mM for 5,6-Dihydrouridine (tetramer of recombinant subunit CDA1, 37°C); 0.034 mM for (cytidyl)acryloylaminohexanoic acid (tetramer of recombinant subunit CDA1, 37°C); 0.04 mM for 5,6-Dihydrouridine (tetramer of recombinant subunit CDA2, 37°C); 0.045 mM for (cytidyl)acryloylaminohexanoic acid (tetramer of recombinant subunit CDA2, 37°C); 0.3 mM for cytidine monophosphate (tetramer of recombinant subunit CDA2, 37°C); 0.31 mM for uridine (tetramer of recombinant subunit CDA1, 37°C); 0.31 mM for uridine (tetramer of recombinant subunit CDA2, 37°C); 0.39 mM for cytidine monophosphate (tetramer of recombinant subunit CDA1, 37°C)
KM: 0.03 mM for 2'-deoxycytidine (native enzyme, 37°C); 0.04 mM for cytidine (tetramer of recombinant subunit CDA1, 37°C); 0.04 mM for 2'-deoxycytidine (tetramer of recombinant subunit CDA2, 37°C); 0.042 mM for 2'-deoxycytidine (tetramer of recombinant subunit CDA1, 37°C); 0.042 mM for cytidine (tetramer of recombinant subunit CDA2, 37°C); 0.087 mM for 5-iododeoxycytidine (tetramer of recombinant subunit CDA1, 37°C); 0.1 mM for 5-iododeoxycytidine (tetramer of recombinant subunit CDA2, 37°C); 0.11 mM for cytosine arabinoside (tetramer of recombinant subunit CDA2, 37°C); 0.15 mM for cytosine arabinoside (tetramer of recombinant subunit CDA1, 37°C); 0.28 mM for 5-azacytidine (tetramer of recombinant subunit CDA2, 37°C); 0.31 mM for 5-azacytidine (tetramer of recombinant subunit CDA1, 37°C)
Source tissue: placenta (different arrangement of subunit isoforms CDA1 and CDA2 results in five isoforms differing only in isoelectric point, native and recombinant enzyme)
Subunits: tetramer (4 * 15000, SDS-PAGE)
Molecular weight: 15000 Da (4 * 15000, SDS-PAGE); 60000 Da (gel filtration)
pI: 4.5 (tetramer of recombinant subunit CDA2, isoelectric focusing); 4.55-4.9 (5 different isoforms of native enzyme, isoelectric focusing); 5 (tetramer of recombinant subunit CDA1, isoelectric focusing)

Lemaire, M.; Momparler, L.F.; Raynal, N.J.; Bernstein, M.L.; Momparler, R.L. Inhibition of cytidine deaminase by zebularine enhances the antineoplastic action of 5-aza-2-deoxycytidine (2009), Cancer Chemother. Pharmacol., 63, 411-416.
Organisms: Homo sapiens
Natural substrates and products: 5-aza-2'-deoxycytidine + H2O -> 5-aza-2'-deoxyuridine + NH3 (5-AZA-CdR shows an antineoplastic action on 3T3 cells and V5 cells transduced with CR deaminase gene, pharmakokinetic analysis in mice, overview); cytidine + H2O -> uridine + NH3 (cytidine deaminase is a key enzyme in the catabolism of cytosine nucleoside analogues, since their deamination results in a loss of their pharmacological activity)
Substrates and products: 5-aza-2'-deoxycytidine + H2O -> 5-aza-2'-deoxyuridine + NH3; cytidine + H2O -> uridine + NH3
Inhibitors (-): zebularine (inhibits the enzyme, but also DNA methylation, competitive versus 5-aza-2'-deoxycytidine, zebularine affects the antineoplastic action of 5-AZA-CdR on 3T3 cells and V5 cells transduced with CR deaminase gene, overview)
Ki: 0.00095 mM for zebularine (pH 7.4, 37°C)
KM: 0.0477 mM for 5-aza-2'-deoxycytidine (pH 7.4, 37°C)
pH optimum: 7.4 (assay at)
Temperature optimum: 37 °C (assay at)
Cloning: functional expression of the human enzyme in murine fibroblast cell lines 3T3 NIH and 3T3-CD3-V5 cells, and in the murine lymphocytic leukemia cell line L1210
Purification: recombinant enzyme partially from 3T3 NIH and 3T3-CD3-V5 cells by ammonium sulfate fractionation
Names used: CR deaminase

Matsubara, T.; Dupuis, M.; Aida, M. The ONIOM molecular dynamics method for biochemical applications: cytidine deaminase (2007), Chem. Phys. Lett., 437, 138-142.
Organisms: Homo sapiens
Natural substrates and products: cytidine + H2O -> uridine + NH3; cytidine deaminase plays an important role in the activation of the anticancer drug capesitabine in the human body
Substrates and products: cytidine + H2O -> uridine + NH3 (development and implementation of the ONIOM-molecular dynamics method with cytidine deaminase as model enzyme for determination of activity and biochemical properties, product uridine is strongly perturbed by the thermal motion of the environment and dissociates easily from the active site, overview)
Metals and ions: Zn2+

Vincenzetti, S.; Quadrini, B.; Mariani, P.; De Sanctis, G.; Cammertoni, N.; Polzonetti, V.; Pucciarelli, S.; Natalini, P.; Vita, A. Modulation of human cytidine deaminase by specific amino acids involved in the intersubunit interactions (2007), Proteins, 70, 144-156.
Organisms: Homo sapiens
Substrates and products: 2'-deoxycytidine + H2O -> 2'-deoxyuridine + NH3; cytidine + H2O -> uridine + NH3; cytosine arabinoside + H2O -> ?; substrate specificity of wild-type and mutant enzymes, overview
Inhibitors (-): 3,4,5,6-Tetrahydrouridine (i.e. THU); 5-fluorozebularine; 6-[3-(5-cytidyl)acryloylamino]hexanoic acid (i.e. CV6); uridine (product inhibition)
Ki: 0.0003 mM for 5-fluorozebularine (pH 7.5, 37°C, recombinant wild-type enzyme); 0.00042 mM for 3,4,5,6-Tetrahydrouridine (pH 7.5, 37°C, recombinant mutant R68Q); 0.0006 mM for 5-fluorozebularine (pH 7.5, 37°C, recombinant mutant R68Q); 0.0017 mM for 5-fluorozebularine (pH 7.5, 37°C, recombinant mutant Y60G); 0.0067 mM for 3,4,5,6-Tetrahydrouridine (pH 7.5, 37°C, recombinant wild-type enzyme); 0.008 mM for 3,4,5,6-Tetrahydrouridine (pH 7.5, 37°C, recombinant mutant Y60G); 0.015 mM for 6-[3-(5-cytidyl)acryloylamino]hexanoic acid (pH 7.5, 37°C, recombinant mutant Y60G); 0.045 mM for 6-[3-(5-cytidyl)acryloylamino]hexanoic acid (pH 7.5, 37°C, recombinant wild-type enzyme); 0.1 mM for uridine (pH 7.5, 37°C, recombinant mutant Y60G); 0.12 mM for uridine (pH 7.5, 37°C, recombinant mutant R68Q); 0.4 mM for uridine (pH 7.5, 37°C, recombinant wild-type enzyme)
KM: kinetics of wild-type and mutant enzymes; 0.023 mM for 2'-deoxycytidine (pH 7.5, 37°C, recombinant mutant R68G); 0.031 mM for cytidine (pH 7.5, 37°C, recombinant mutant R68G); 0.039 mM for cytidine (pH 7.5, 37°C, recombinant wild-type enzyme); 0.039 mM for 2'-deoxycytidine (pH 7.5, 37°C, recombinant wild-type enzyme); 0.051 mM for 2'-deoxycytidine (pH 7.5, 37°C, recombinant mutant R68Q); 0.11 mM for cytosine arabinoside (pH 7.5, 37°C, recombinant wild-type enzyme); 0.118 mM for cytidine (pH 7.5, 37°C, recombinant mutant R68Q); 0.15 mM for cytosine arabinoside (pH 7.5, 37°C, recombinant mutant R68G); 0.19 mM for cytosine arabinoside (pH 7.5, 37°C, recombinant mutant R68Q); 0.27 mM for cytidine (pH 7.5, 37°C, recombinant mutant Y60G); 0.385 mM for cytosine arabinoside (pH 7.5, 37°C, recombinant mutant Y60G); 0.4 mM for 2'-deoxycytidine (pH 7.5, 37°C, recombinant mutant Y60G)
Variants: F137A (site-directed mutagenesis, inactive monomeric enzyme); R68G (site-directed mutagenesis, the mutant R68G shows reduced activity compared to the wild-type enzyme and dissociates very easily in presence of small amounts of SDS); R68Q (site-directed mutagenesis, the mutant shows reduced activity and thermal stability compared to the wild-type enzyme, but the quaternary structure of R68Q is not affected by the mutation); Y33F (site-directed mutagenesis, inactive monomeric enzyme); Y33G (site-directed mutagenesis, inactive monomeric enzyme); Y33S (site-directed mutagenesis, inactive monomeric enzyme); Y60G (site-directed mutagenesis, the mutant shows a more compact quaternary structure with respect to the wild-type enzyme, and a slightly reduced activity as well as altered thermal stability)
Subunits: tetramer (homotetramer, residue Y33 is involved in enzyme folding, enzyme structure analysis using circular dichroism, molecular modeling, overview)
pH optimum: 7.5 (assay at)
Temperature optimum: 30-62 °C (mutant Y60G shows an unusual behavior with a mean of 75% activity for temperatures within this range and three peaks of maximum activity at about 30°C, 46°C, and 62°C); 58 °C (recombinant wild-type enzyme)
Temperature range: 15-65 °C (mutant Y60G shows an unusual behavior with a mean of 75% activity for temperatures within this range and three peaks of maximum activity at about 30°C, 46°C, and 62°C); 37-75 °C (60% of maximal activity at 75°C for the wild-type enzyme, 35% for mutant R68Q)
Thermal stability: 15-75 °C (wild-type enzyme and mutant R68Q are stable, while the stability of mutant Y60G is decreased above 65°C)
Cloning: expression of wild-type and mutant enzymes in Escherichia coli, complementation of enzyme enzyme-deficient strain by the wild-type enzyme and mutants Y60G, R68Q, and R68G, not by F33 and F137A mutants
Purification: recombinant wild-type enzyme by affinity chromatography on a cytidine analog 6-[3,5(cytidyl) acryloylamino]hexanoic acid resin, recombinant inactive mutants by anion exchange chromatography, ultrafiltration, and gel filtration
Names used: T-CDA

Parise, R.A.; Egorin, M.J.; Eiseman, J.L.; Joseph, E.; Covey, J.M.; Beumer, J.H. Quantitative determination of the cytidine deaminase inhibitor tetrahydrouridine (THU) in mouse plasma by liquid chromatography/electrospray ionization tandem mass spectrometry (2007), Rapid Commun. Mass Spectrom., 21, 1991-1997.
Organisms: Mus musculus
Natural substrates and products: cytidine + H2O -> uridine + NH3
Inhibitors (-): tetrahydrouridine (i.e. THU, acts as as a transition-state analogue of the natural substrate cytidine, quantitative determination of the cytidine deaminase inhibitor in mouse plasma by liquid chromatography/electrospray ionization tandem mass spectrometry, pharmacokinetics, overview)
Names used: CDA

Sigmond, J.; Honeywell, R.J.; Postma, T.J.; Dirven, C.M.; de Lange, S.M.; van der Born, K.; Laan, A.C.; Baayen, J.C.; Van Groeningen, C.J.; Bergman, A.M.; Giaccone, G.; Peters, G.J. Gemcitabine uptake in glioblastoma multiforme: potential as a radiosensitizer (2009), Ann. Oncol., 20, 182-187.
Organisms: Homo sapiens
Protein: glioblastoma multiforme (GBM) patients
Natural substrates and products: deoxycytidine + H2O -> deoxyuridine + NH3
Substrates and products: 2',2'-difluorodeoxycytidine + H2O -> 2',2'-difluorodeoxyuridine + NH3 (deamination of the deoxynucleoside analogue gemcitabine (dFdC) to difluorodeoxyuridine (dFdU), difluorodeoxyuridine used as radiosensitizer in gene therapy)
KM: 0.0092 mM for 2',2'-difluorodeoxycytidine (i.e. gemcitabine, variation of plasma gemcitabine between 0.9 and 9.2 microM); 0.0726 mM for 2',2'-difluorodeoxyuridine (i.e. dFdU, variation of plasma ranges between 24.9 and 72.6 microM)
Specific activity: variation between 1.51 to 5.50 nmol/h/mg protein, about 100-fold lower than that in liver
Source tissue: blood plasma (glioblastoma multiforme (GBM) patients); glioblastoma multiforme cell (glioblastoma multiforme (GBM) patients)
Temperature optimum: 37 °C (assay at)
Application: medicine (studies on radiosensitization of glioblastoma multiforme (GBM), deoxynucleoside analogue gemcitabine (dFdC) considered for combination therapy with radiation in glioblastomas)
Names used: dCDA

Besnard, T.; Renee, N.; Etienne-Grimaldi, M.; Francois, E.; Milano, G. Optimized blood sampling with cytidine deaminase inhibitor for improved analysis of capecitabine metabolites (2008), J. Chromatogr. B Analyt. Technol. Biomed. Life Sci., 870, 117-120.
Organisms: Homo sapiens
Natural substrates and products: cytidine + H2O -> uridine + NH3
Substrates and products: 5'-deoxyfluorocytidine + H2O -> 5'-deoxy-5-fluorouridine + NH3
Inhibitors (-): tetrahydrouridine (THU, the presence of 1 microM totally prevents the formation of 5'-deoxy-5-fluorouridine in blood samples of healthy volunteers and capecitabine-treated patients)
Source tissue: blood; liver
Names used: CDA; cytidine deaminase

Giovannetti, E.; Laan, A.C.; Vasile, E.; Tibaldi, C.; Nannizzi, S.; Ricciardi, S.; Falcone, A.; Danesi, R.; Peters, G.J. Correlation between cytidine deaminase genotype and gemcitabine deamination in blood samples (2008), Nucleosides Nucleotides Nucleic Acids, 27, 720-725.
Organisms: Homo sapiens
Natural substrates and products: cytidine + H2O -> uridine + NH3
Substrates and products: gemcitabine + H2O -> 2'-deoxy-2',2'-difluorouridine (CDA is the major enzyme involved in gemcitabine inactivation, a cytotoxic drug commonly used in the treatment of pancreas and non-small cell lung cancer)
Specific activity: 0.536 µmol/min/mg (activity in non-small cell lung cancer patients with CDA Lys27Lys protein, in 50 mM beta-mercaptoethanol, 0.1 M Tris-HCl, pH 8.0, substrate 0.25 mM gemcitabine); 0.7254 µmol/min/mg (activity in non-small cell lung cancer patients carrying the Lys27Gln polymorphism and the Gln27Gln polymorphism, in 50 mM beta-mercaptoethanol, 0.1 M Tris-HCl, pH 8.0, substrate 0.25 mM gemcitabine)
Source tissue: blood
Temperature optimum: 37 °C (assay at)
Application: diagnostics (evaluation of CDA genotype may be helpful in screening patients before treatment, in order to identify subjects with slower CDA-mediated gemcitabine metabolism)
Names used: CDA; cytidine deaminase

Basu, U.; Franklin, A.; Schwer, B.; Cheng, H.L.; Chaudhuri, J.; Alt, F.W. Regulation of activation-induced cytidine deaminase DNA deamination activity in B-cells by Ser38 phosphorylation (2009), Biochem. Soc. Trans., 37, 561-568.
Organisms: Mus musculus
Function: malfunction loss-of-function mutations of AID fail to undergo SHM

Wu, L.; Wu, X.; Zhu, B.; Cao, X. Identification and functional characterization of a novel cytidine deaminase in a gastropod abalone, Haliotis diversicolor supertexta (2009), Dev. Comp. Immunol., 33, 709-717.
Organisms: Haliotis diversicolor supertexta
Protein: C0IL37
Natural substrates and products: cytidine + H2O -> uridine + NH3
Metals and ions: Zn2+ (zinc-dependent enzyme)
Function: physiological function (CDA is involved in the immune response of gastropod abalone)
Expression: up-regulated (significant up-regulation of CDA is observed after lipopolysaccharide (3fold after 18 h) or polyriboinosinic polyribocytidylic acid challenge (4.5fold after 18 h))
Localisation: cytoplasm (CDA is largely concentrated in the cytoplasm); nucleus (CDA is partially concentrated in the nuclei)
Source tissue: digestive gland; gill; hemocyte; mantle (mantle margin); muscle (foot muscle)
Subunits: homotetramer (4 * 20000, SDS-PAGE); homotetramer (4 * 16600, calculated from amino acid sequence)
Molecular weight: 16600 Da (4 * 16600, calculated from amino acid sequence); 20000 Da (4 * 20000, SDS-PAGE)
pI: 7.3 (calculated from amino acid sequence)
Cloning: expressed in Escherichia coli BL21(DE3) cells
Purification: Ni-NTA column chromatography
Names used: CDA; CDD

Micozzi, D.; Pucciarelli, S.; Carpi, F.M.; Costanzi, S.; De Sanctis, G.; Polzonetti, V.; Natalini, P.; Santarelli, I.F.; Vita, A.; Vincenzetti, S. Role of tyrosine 33 residue for the stabilization of the tetrameric structure of human cytidine deaminase (2010), Int. J. Biol. Macromol., 47, 471-482.
Organisms: Homo sapiens
Expression: sorbitol or cyclodextrins does not induce expression of the mutant enzyme Y33G; up-regulated (addition of DMSO (3-7% final concentrations) or glycerol (5-10% final concentrations) to the culture medium increases the expression of the mutant enzyme Y33G)

Chelico, L.; Pham, P.; Petruska, J.; Goodman, M.F. Biochemical basis of immunological and retroviral responses to DNA-targeted cytosine deamination by activation-induced cytidine deaminase and APOBEC3G (2009), J. Biol. Chem., 284, 27761-27765.
Organisms: Homo sapiens
Function: physiological function (AID is necessary for adaptive immunity. AID is used to initiate affinity maturation of antibodies by deaminating immunoglobulin G genes in germinal center B-cells in order to initiate antibody diversification pathways for somatic hypermutation and class switch recombination)

Park, Y.M.; Phi, Q.T.; Song, B.H.; Ghim, S.Y. Thermostability of chimeric cytidine deaminase variants produced by DNA shuffling (2009), J. Microbiol. Biotechnol., 19, 1536-1541.
Organisms: Geobacillus stearothermophilus, Geobacillus stearothermophilus IFO12550 (T101), [Bacillus] caldolyticus, [Bacillus] caldolyticus DSM 405 (T53)
Substrates and products: cytidine + H2O -> uridine + NH3 [Geobacillus stearothermophilus, [Bacillus] caldolyticus, Geobacillus stearothermophilus IFO12550 (T101), [Bacillus] caldolyticus DSM 405 (T53)]
Subunits: homotetramer (4 * 14000, SDS-PAGE) [Geobacillus stearothermophilus, [Bacillus] caldolyticus]
Molecular weight: 14000 Da (4 * 14000, SDS-PAGE) [Geobacillus stearothermophilus, [Bacillus] caldolyticus]; 16000 Da (His-tagged CDA, SDS-PAGE) [Geobacillus stearothermophilus, [Bacillus] caldolyticus]
Thermal stability: 70-90 °C (the CDA activity of genes SH1067 and SH1077 remains constant for 3 h at 70°C, the half-time of residual activities of SH1067 and SH1077 increases up to 200% as compared with that of gene T53 at 80°C, SH1067 shows over 200% increased half-time than that of T53, although 120 min later, no activity remains at 90°C. SH2426 shows 150% increased half-time than that of T53 at 70°C. SH2429 shows over 50-70% decreased thermostability than that of T53 at 70°C, residual activity disappears after 10 min at over 80°C) [Geobacillus stearothermophilus, [Bacillus] caldolyticus]
Cloning: expressed in Escherichia coli Rosetta(DE3)pLysS cells [Geobacillus stearothermophilus, [Bacillus] caldolyticus]
Purification: Ni-NTA column chromatography [Geobacillus stearothermophilus, [Bacillus] caldolyticus]
Names used: CDA [Geobacillus stearothermophilus, [Bacillus] caldolyticus]; cytidine/2'-deoxycytidine aminohydrolase [Geobacillus stearothermophilus, [Bacillus] caldolyticus]

Sanchez-Quitian, Z.A.; Schneider, C.Z.; Ducati, R.G.; de Azevedo, W.F.; Bloch, C.; Basso, L.A.; Santos, D.S. Structural and functional analyses of Mycobacterium tuberculosis Rv3315c-encoded metal-dependent homotetrameric cytidine deaminase (2010), J. Struct. Biol., 169, 413-423.
Organisms: Mycobacterium tuberculosis, Mycobacterium tuberculosis H37Rv
Protein: cdd (P9WPH3) [Mycobacterium tuberculosis, Mycobacterium tuberculosis H37Rv]
Substrates and products: 2'-deoxycytidine + H2O -> 2'-deoxyuridine + NH3 [Mycobacterium tuberculosis, Mycobacterium tuberculosis H37Rv]; cytidine + H2O -> uridine + NH3 [Mycobacterium tuberculosis, Mycobacterium tuberculosis H37Rv]
Metals and ions: Zn2+ (CDA is a zinc-dependent metalloenzyme and contains one mol of Zn2+ per mol of enzyme subunit) [Mycobacterium tuberculosis]
KM: 1.004 mM for cytidine (in 50 mM Tris-HCl buffer pH 7.5 at 25°C) [Mycobacterium tuberculosis]; 1.059 mM for 2'-deoxycytidine (in 50 mM Tris-HCl buffer pH 7.5 at 25°C) [Mycobacterium tuberculosis]
kcat: 3.5 s-1 for 2'-deoxycytidine (in 50 mM Tris-HCl buffer pH 7.5 at 25°C) [Mycobacterium tuberculosis]; 4.8 s-1 for cytidine (in 50 mM Tris-HCl buffer pH 7.5 at 25°C) [Mycobacterium tuberculosis]
Specific activity: 1.68 µmol/min/mg (crude extract, pH 7.5, at 25°C, using 2'-deoxycytidine as substrate) [Mycobacterium tuberculosis]; 2.35 µmol/min/mg (crude extract, pH 7.5, at 25°C, using cytidine as substrate) [Mycobacterium tuberculosis]; 3.75 µmol/min/mg (after 2.2fold purification, pH 7.5, at 25°C, using 2'-deoxycytidine as substrate) [Mycobacterium tuberculosis]; 5.44 µmol/min/mg (after 2.3fold purification, pH 7.5, at 25°C, using cytidine as substrate) [Mycobacterium tuberculosis]
Function: metabolism (CDA is a pyrimidine salvage pathway enzyme that recycles cytidine and 20-deoxycytidine for uridine and 2-deoxyuridine synthesis, respectively) [Mycobacterium tuberculosis]
Subunits: homotetramer (4 * 13938, electrospray ionization mass spectrometry) [Mycobacterium tuberculosis]; homotetramer (4 * 14000, SDS-PAGE) [Mycobacterium tuberculosis]; homotetramer (4 * 14072, calculated from amino acid sequence) [Mycobacterium tuberculosis]
Molecular weight: 13938 Da (4 * 13938, electrospray ionization mass spectrometry) [Mycobacterium tuberculosis]; 14000 Da (4 * 14000, SDS-PAGE) [Mycobacterium tuberculosis]; 14072 Da (4 * 14072, calculated from amino acid sequence) [Mycobacterium tuberculosis]; 52990 Da (gel filtration) [Mycobacterium tuberculosis]
Crystal structure: hanging drop vapor diffusion method [Mycobacterium tuberculosis]
Cloning: expressed in Escherichia coli BL21(DE3) cells [Mycobacterium tuberculosis]
Purification: Q Sepharose column chromatography, Sephacryl S-200 gel filtration, and butyl-Sepharose column chromatography [Mycobacterium tuberculosis]
Names used: CDA [Mycobacterium tuberculosis]

Sanchez-Quitian, Z.A.; Timmers, L.F.; Caceres, R.A.; Rehm, J.G.; Thompson, C.E.; Basso, L.A.; de Azevedo, W.F.; Santos, D.S. Crystal structure determination and dynamic studies of Mycobacterium tuberculosis cytidine deaminase in complex with products (2011), Arch. Biochem. Biophys., 509, 108-115.
Organisms: Mycobacterium tuberculosis, Mycobacterium tuberculosis H37Rv
Protein: cdd (P9WPH3) [Mycobacterium tuberculosis, Mycobacterium tuberculosis H37Rv]
Function: metabolism (cytidine deaminase is a key enzyme in the pyrimidine salvage pathway) [Mycobacterium tuberculosis]; physiological function (cytidine amidase is involved in the hydrolytic deamination of cytidine or 2'-deoxycytidine to uridine or 2'-deoxyuridine, determination of the protein-ligand recognition process, respectively) [Mycobacterium tuberculosis]
Subunits: tetramer [Mycobacterium tuberculosis]
Crystal structure: purified CDA in complex with uridine and deoxyuridine, hanging drop vapor diffusion method, 0.002 ml of 12 mg/ml protein in 20 mM Tris-HCl pH 7.5 is mixed with 0.002 ml of reservoir solution containing 0.1 M HEPES, pH 7.5 and 4.3 M sodium chloride, ligands uridine and deoxyuridine are added by soaking method, X-ray diffractiuon structure determination and analysis at 2.4 and 1.9 A resolution,molecular dynamics simulation, structure modeling [Mycobacterium tuberculosis]
Application: drug development (CDA is a target for development of specific enzyme inhibitors with potential anti-proliferative activity on cell growth of Mycobacterium tuberculosis, the major causative agent of tuberculosis) [Mycobacterium tuberculosis]
Names used: CDA [Mycobacterium tuberculosis]

Dang, Y.; Abudu, A.; Son, S.; Harjes, E.; Spearman, P.; Matsuo, H.; Zheng, Y.H. Identification of a single amino acid required for APOBEC3 antiretroviral cytidine deaminase activity (2011), J. Virol., 85, 5691-5695.
Organisms: Homo sapiens
Function: sequence comparison of A3 proteins that have two cytidine deaminase, CDA, motifs, overview; physiological function (A3DE exhibits relatively low levels of anti-human immunodeficiency virus type 1, anti-HIV-1, activity, Vif still neutralizes this activity. The A3DE region II is responsible for the low activity of A3DE)

Meyers, G.; Ng, Y.S.; Bannock, J.M.; Lavoie, A.; Walter, J.E.; Notarangelo, L.D.; Kilic, S.S.; Aksu, G.; Debre, M.; Rieux-Laucat, F.; Conley, M.E.; Cunningham-Rundles, C.; Durandy, A.; Meffre, E. Activation-induced cytidine deaminase (AID) is required for B-cell tolerance in humans (2011), Proc. Natl. Acad. Sci. USA, 108, 11554-11559.
Organisms: Homo sapiens
Function: malfunction (patients with hyper-IgM syndromes who are deficient in activation-induced cytidine deaminase, which is required for class switch recombination and somatic hypermutation, are prone to develop autoimmune diseases. Defective peripheral B-cell tolerance checkpoint occurs in AID-deficient patients, overview); physiological function (AID is required for the establishment of both central and peripheral B-cell tolerance)

Kuraoka, M.; Holl, T.M.; Liao, D.; Womble, M.; Cain, D.W.; Reynolds, A.E.; Kelsoe, G. Activation-induced cytidine deaminase mediates central tolerance in B cells (2011), Proc. Natl. Acad. Sci. USA, 108, 11560-11565.
Organisms: Mus musculus
Function: malfunction (impaired central B-cell tolerance and increased serum autoAb in Aicda-/- mice compared to the wild-type); physiological function (activation-induced cytidine deaminase initiates somatic hypermutation, class-switch recombination, and gene conversion of Ig genes by the deamination of deoxycytidine, followed by error-prone mismatch- or base-excision DNA repair. Aicda impairs B-cell development)